Relations of Homo sapiens LINC00911 in Comparative Toxicogenomics Database, through Pathway Commons

LINC00911 is affected by bisphenol A [PMID 31601247]; sodium arsenite [PMID 29301061].